Possible Homo sapiens genes, matched automatically to the figure's text: CLPP, EIF2A, HTRA2, NRF1, YME1L1, NDUFB2, ENDOG

Caption: The UPRmt models in mammalians. Two major independent models of UPRmt have been described. When unfolded proteins accumulate in the mitochondrial matrix, they are first cleaved by ClpP proteases. Peptides exit mitochondria by unknown mechanisms and trigger a signaling pathway, leading to the activation of c-Jun N-terminal kinase (JNK) and PKR, which phosphorylate as c-Jun (part of AP-1 transcription factor) and eIF2α, respectively. The phosphorylation of eIF2α can also be mediated by GCN2 in response to mitochondrial translation inhibition (not illustrated), and it turns on the integrated stress response (see ). PKR could also activate JNK. The activation of c-Jun triggers CHOP-10 expression. In turn, the transcription factor regulates the expression of stress-resolving genes such as mitochondrial proteases and chaperones (left side of the chart). When unfolded proteins accumulate in the inter-membrane space, the UPRmt is mediated by the activation of ERα, triggered by an AKT-dependent phosphorylation. The activation of AKT would then be mediated by oxidative stress, as inhibited by N-acetylcysteine (NAC). Mitochondrial stress resolves by an increase in the expression of HTRA2/Omi protease and enhanced proteasome activity, while the biogenesis of mitochondria is enhanced and under the control of NRF1, a target gene of ERα. The highlighted acronyms represent genes for which an endogenous differential expression (RT-qPCR or Western blot analysis) in response to UPRmt has been experimentally demonstrated to be dependent on CHOP-10; this is in addition to analysis using reporter constructs. The non-highlighted genes refer to genes controlled by CHOP-10 in response to a UPRmt, but only demonstrated using reporter constructs.
Paper: Mitochondria Retrograde Signaling and the UPRmt: Where Are We in Mammals?. Thierry Arnould, et al. Int J Mol Sci. 2015 Aug;16(8):18224-18251. PMC4581242, F1
Pathway figure: UPRmt models in mammalians
